SREBF2: pathway-derived functional interactions
Reactome functional interaction network. Organism: Homo sapiens.

SREBF2 acts on [activation] DHCR24.
SREBF2 acts on [expression control] ACSS2, AJUBA, BRMS1L, CYP51A1, FASN, FDFT1, FDPS, HMGCR, HMGCS1, IDI1, LDLR, MSMO1, MVD, MVK, NFKBIA, PCSK9, PIP4P1, PRMT5, SC5D, SCD, SELENOI, SOAT2, SQLE, STRN3, ZNF219, ZNF595, ZNF718.
SREBF2 acts on and is inhibited (-) by [activation, inhibition] MTF1, NFKB1, NR2F2, RELA, TGFB1.
SREBF2 is acted on by [catalysis] MBTPS1, MBTPS2.
SREBF2 is acted on by [expression control, same complex, shared input] SP1.
SREBF2 is acted on by [expression control, same reaction] CEBPA.
SREBF2 is acted on by [expression control] FOSL2, JUND, SREBF1.
SREBF2 is functionally linked, without direction, to [same complex, shared input] EGR2, INSIG1, INSIG2, KPNB1, NFYA, NFYB, NFYC, SAR1B, SEC23A, SEC24A, SEC24B, SEC24C, SEC24D.
SREBF2 is functionally linked, without direction, to [same complex] SCAP.
SREBF2 is functionally linked, without direction, to [same reaction] ADIRF, CARM1, CEBPB, CEBPD, CHD9, CREBBP, EBF1, HELZ2, KLF5, MED1, NCOA1, NCOA2, NCOA6, PPARA, RXRA, SMARCD3, TBL1X, TBL1XR1, TGS1, ZNF467, ZNF638.
SREBF2 is functionally linked, without direction, to [shared input] RAN.